Reaction: Cholesterol ester (from FULLR2) (MNXM10930) + 1-heptadecanoyl-sn-glycero-3-phosphocholine (MNXM60745) = cholesterol (MNXM726122) + phosphatidylcholine(1+) (MNXM726687)
Not balanced or not checked.
Compounds:
- Cholesterol ester (from FULLR2) (MNXM10930; biggM:xolest2_hs), C28H45O2*, charge 0, SMILES [*]C(=O)O[C@H]1CC[C@@]2(C)C(=CC[C@H]3[C@@H]4CC[C@H]([C@H](C)CCCC(C)C)[C@@]4(C)CC[C@@H]32)C1
- 1-heptadecanoyl-sn-glycero-3-phosphocholine (MNXM60745; chebi:74340), C25H52NO7P, charge 0, SMILES CCCCCCCCCCCCCCCCC(=O)OC[C@@H](O)COP(=O)([O-])OCC[N+](C)(C)C
- cholesterol (MNXM726122; chebi:16113), C27H46O, charge 0, SMILES CC(C)CCC[C@@H](C)[C@H]1CC[C@H]2[C@@H]3CC=C4C[C@@H](O)CC[C@]4(C)[C@H]3CC[C@]12C
- phosphatidylcholine(1+) (MNXM726687; chebi:49183), C10H19NO8P*2, charge 1, SMILES [*]C(=O)OCC(COP(=O)(O)OCC[N+](C)(C)C)OC([*])=O

The same reaction in each source database:
- BiGG: Cholesterol ester (from FULLR2) + 1-Heptadecanoylglycerophosphocholine = Chsterol c + Phosphatidylcholine (homo sapiens)

Names: Lecithin-Cholesterol Acyltransferase, Formation of 1-Heptadecanoylglycerophosphocholine

Source identifiers: BiGG LCAT7e
MetaNetX MNXR159150
